A KEGG ortholog group

The ortholog described above: Marseillevirus putative DNA repair exonuclease
KEGG ortholog K27521
